Data on one enzyme class from the literature (BRENDA) (part 10 of 12)
Natural substrates and products in Locusta migratoria migratorioides: monooxygenase system composed of ecdysone 20-monooxygenase, cytochrome P-450 and NADPH-cytochrome c reductase [Feyereisen 1978]; NADPH + ferricytochrome P450 -> ferrocytochrome P450 + NADP+ (during ecdysone hydroxylation) [Feyereisen 1978]; NADPH + ferricytochrome P450 -> ferrocytochrome P450 + NADP+ [Benveniste 1989]
Substrates and products in Locusta migratoria migratorioides: 2 ferricytochrome c + NADPH -> 2 ferrocytochrome c + NADP+ + H+ (additional electron acceptor: cytochrome P450) [Feyereisen 1978]; hydroxylation of ecdysone [Feyereisen 1978]; 2 ferricytochrome c + NADPH -> 2 ferrocytochrome c + NADP+ + H+ [Benveniste 1989]
Cofactors in Locusta migratoria migratorioides: NADPH [Feyereisen 1978, Benveniste 1989]
Inhibitors (-) in Locusta migratoria migratorioides: NADP+ [Feyereisen 1978, Benveniste 1989]
KM in Locusta migratoria migratorioides: 0.013 mM for NADPH [Feyereisen 1978]
Specific activity in Locusta migratoria migratorioides: 0.02 µmol/min/mg (midgut and hindgut) [Feyereisen 1978]; 0.029 µmol/min/mg (malpighian tubules) [Feyereisen 1978]; 0.051 µmol/min/mg (fat body) [Feyereisen 1978]
Localisation in Locusta migratoria migratorioides: microsome [Feyereisen 1978, Benveniste 1989]; mitochondrion [Feyereisen 1978]
Source tissue in Locusta migratoria migratorioides: fat body (of larvae of both sexes) [Feyereisen 1978]; malpighian tubule (of larvae of both sexes) [Feyereisen 1978]; midgut (of larvae of both sexes) [Feyereisen 1978]; midgut [Benveniste 1989]
Substrates and products in Helicoverpa armigera: NADPH + H+ + ferricytochrome c -> NADP+ + ferrocytochrome c [Zhao 2014]
Cofactors in Helicoverpa armigera: FAD [Zhao 2014]; FMN [Zhao 2014]
Function in Helicoverpa armigera: physiological function (the enzyme is important for the development of Helicoverpa armigera and may play an essential role in the P450-mediated insecticide resistance of Helicoverpa armigera to fenvalerate) [Zhao 2014]; physiological function (coexpression of CPR and P450 cytochromes CYP6AE14 or CYP9A12 of Helicoverpa armigera in Pichia pastoris. CYP6AE14 is not involved in gossipol degradation, but CYP9A12 takes part in gossipol metabolism) [Chen 2019]
Expression in Helicoverpa armigera: up-regulated (the expression level of mRNA is 1.84fold higher in midgut of 5th instars of the Handan susceptible strain than that in pupae, and the level in themidgut of handan fenvalerate resistant strain is 2.02fold higher than that of the Handan susceptible strain. The levels of mRNA are induced by phenobarbital at concentrations of 2 and 4 mg/g, which enhances 5.20 and 17.45fold, respectively, compared to that of the control after 48 h of phenobarbital treatment) [Zhao 2014]
Localisation in Helicoverpa armigera: membrane [Zhao 2014]
Source tissue in Helicoverpa armigera: adult [Zhao 2014]; cuticle [Zhao 2014]; fat body [Zhao 2014]; larva [Zhao 2014]; midgut [Zhao 2014]; pupa [Zhao 2014]
Subunits in Helicoverpa armigera: x * 77451, calculated from amino acid sequence [Zhao 2014]
pI in Helicoverpa armigera: 5.5 (calculated from amino acid sequence) [Zhao 2014]
Application in Helicoverpa armigera: degradation (coexpression of CPR and P450 cytochromes CYP6AE14 or CYP9A12 of Helicoverpa armigera in Pichia pastoris. CYP6AE14 is not involved in gossipol degradation, but CYP9A12 takes part in gossipol metabolism) [Chen 2019]
Substrates and products in Petunia x hybrida: 2 ferricytochrome c + NADPH -> 2 ferrocytochrome c + NADP+ + H+ (additional electron acceptor: neotetrazolium chloride) [Menting 1994]
Cofactors in Petunia x hybrida: FAD [Menting 1994]; FMN [Menting 1994]; NADH (activity not detected) [Menting 1994]; NADPH [Menting 1994]
Activators (+) in Petunia x hybrida: storage of the enzyme at -75°C for 4 months results in a slight activation of the enzyme activity [Menting 1994]; potassium phosphate (activity slightly higher than with sodium chloride or sodium sulfate) [Menting 1994]
Specific activity in Petunia x hybrida: 0.02-0.12 µmol/min/mg (flower buds, open flowers exhibits a similar value) [Menting 1994]; 60-120 µmol/min/mg (purified enzyme) [Menting 1994]
Localisation in Petunia x hybrida: endoplasmic reticulum [Menting 1994]; microsome [Menting 1994]
Source tissue in Petunia x hybrida: flower (buds and nascent, open flowers) [Menting 1994]
Molecular weight in Petunia x hybrida: 84000 Da (Western blot analysis of fresh microsomal extracts) [Menting 1994]
pH optimum in Petunia x hybrida: 7.4 [Menting 1994]
pH range in Petunia x hybrida: 6-8 [Menting 1994]
Storage in Petunia x hybrida: -75°C, months, 5 mM 2'-AMP [Menting 1994]
Purification in Petunia x hybrida: using column chromatography on adenosine 2',5'-biphosphate-Sepharose, followed by high-performance anion-exchange chromatography [Menting 1994]
Natural substrates and products in Spodoptera exigua: NADPH + H+ + n oxidized hemoprotein -> NADP+ + n reduced hemoprotein [Zhao 2015]
Substrates and products in Spodoptera exigua: NADPH + H+ + ferricytochrome c -> NADP+ + ferrocytochrome c [Zhao 2015]; NADPH + H+ + n oxidized hemoprotein -> NADP+ + n reduced hemoprotein [Zhao 2015]
Cofactors in Spodoptera exigua: FAD [Zhao 2015]; FMN [Zhao 2015]; NADPH [Zhao 2015]
Expression in Spodoptera exigua: the mRNA level decreases remarkably after exposure to quercetin and tannin (down-regulated) [Zhao 2015]
Source tissue in Spodoptera exigua: adult [Zhao 2015]; cuticle [Zhao 2015]; fat body [Zhao 2015]; larva [Zhao 2015]; midgut [Zhao 2015]; pupa [Zhao 2015]
Subunits in Spodoptera exigua: x * 77000, calculated from amino acid sequence [Zhao 2015]
pI in Spodoptera exigua: calculated from amino acid sequence 5.4 [Zhao 2015]
Natural substrates and products in Lodderomyces elongisporus: acts as an electron transfer component of the alkane monoxygenase system [Honeck 1982]
Substrates and products in Lodderomyces elongisporus: 2 ferricytochrome c + NADPH -> 2 ferrocytochrome c + NADP+ + H+ (additional electron acceptor: ferricyanide) [Honeck 1982]; 2 ferricytochrome c + NADPH -> 2 ferrocytochrome c + NADP+ + H+ (additional electron acceptor: 2,6-dichlorophenolindophenol) [Honeck 1982]
Cofactors in Lodderomyces elongisporus: FAD (ratio FAD : FMN 1 : 1) [Honeck 1982]; FMN (1 mol per mol of enzyme) [Honeck 1982]; FMN (ratio FAD : FMN 1 : 1) [Honeck 1982]; NADPH [Honeck 1982]
Activators (+) in Lodderomyces elongisporus: Nonionic detergent (activation) [Honeck 1982]
Specific activity in Lodderomyces elongisporus: 18.4 µmol/min/mg (electron acceptor: 2,6-dichlorophenolindophenol) [Honeck 1982]; 68.9 µmol/min/mg [Honeck 1982]; 98.3 µmol/min/mg (electron acceptor: ferricyanide) [Honeck 1982]
Localisation in Lodderomyces elongisporus: microsome [Honeck 1982]
Subunits in Lodderomyces elongisporus: x * 79000, SDS-PAGE [Honeck 1982]
Molecular weight in Lodderomyces elongisporus: 79000 Da (x * 79000, SDS-PAGE) [Honeck 1982]
Storage in Lodderomyces elongisporus: -20°C [Honeck 1982]
Purification in Lodderomyces elongisporus: DEAE-Sephacel and hydroxylapatite column chromatography [Honeck 1982]
Natural substrates and products in Equus caballus: CYP3A related metabolism in horse is dependent on the expression of the enzyme and also on adequate levels of NADPH P450 reductase and cytochrome b5 [Tyden 2008]
Substrates and products in Equus caballus: 2 ferricytochrome c + NADPH -> 2 ferrocytochrome c + NADP+ + H+ [Vibet 1990]; ferricytochrome c + NADPH + H+ <=> ferrocytochrome c + NADP+ [Vibet 1990]
Cofactors in Equus caballus: NADPH [Vibet 1990]
KM in Equus caballus: 0.0082 mM for cytochrome c [Vibet 1990]
Specific activity in Equus caballus: 40 µmol/min/mg [Vibet 1990]
Localisation in Equus caballus: microsome [Vibet 1990]
Source tissue in Equus caballus: placenta [Vibet 1990]; nasal mucosa (olfactory and respiratory mucosa) [Tyden 2008]; tracheal mucosa [Tyden 2008]
Subunits in Equus caballus: x * 85000, SDS-PAGE [Vibet 1990]
Molecular weight in Equus caballus: 85000 Da (x * 85000, SDS-PAGE) [Vibet 1990]
Storage in Equus caballus: -20°C, several weeks [Vibet 1990]
Purification in Equus caballus: chromatography on 2',5'-ADP agarose [Vibet 1990]
Natural substrates and products in Sorghum bicolor: 2 ferricytochrome c + NADPH -> 2 ferrocytochrome c + NADP+ + H+ [Jensen 2010]; 2 ferricytochrome P450 + NADPH -> 2 ferrocytochrome P450 + NADP+ + H+ [Jensen 2010]
Cofactors in Sorghum bicolor: FAD [Jensen 2010]; FMN [Jensen 2010]; NADPH [Jensen 2010]
Localisation in Sorghum bicolor: endoplasmic reticulum [Jensen 2010]; membrane (CPR is membrane-bound) [Jensen 2010]
Source tissue in Sorghum bicolor: flower [Jensen 2010]; leaf [Jensen 2010]; root [Jensen 2010]; stem [Jensen 2010]
Cloning in Sorghum bicolor: expression of CPR2 using the modified pYeDP60 vector produces high amounts of active protein, expression in Saccharomyces cerevisiae strain W303 [Hamann 2007]
Substrates and products in Camptotheca acuminata: no activity with NADH [Qu 2015]; NADPH + H+ + ferricyanide -> NADP+ + ferrocyanide [Qu 2015]; NADPH + H+ + ferricytochrome c -> NADP+ + ferrocytochrome c [Qu 2015]
Cofactors in Camptotheca acuminata: FAD [Qu 2015]; FMN [Qu 2015]
KM in Camptotheca acuminata: 0.0187 mM for NADPH (at pH 7.4 and 25°C) [Qu 2015]; 0.0514 mM for ferricytochrome c (at pH 7.4 and 25°C) [Qu 2015]; 0.1193 mM for ferricyanide (at pH 7.4 and 25°C) [Qu 2015]
Source tissue in Camptotheca acuminata: leaf [Qu 2015]; root [Qu 2015]; stem [Qu 2015]
Subunits in Camptotheca acuminata: x * 80000, SDS-PAGE [Qu 2015]
Cloning in Camptotheca acuminata: expressed in Escherichia coli BL21(DE3) cells [Qu 2015]
Purification in Camptotheca acuminata: Ni-NTA resin column chromatography, and Superdex 200 gel filtration [Qu 2015]
Natural substrates and products in Malassezia globosa: NADPH + H+ + cytochrome c -> NADP+ + reduced cytochrome c [Lee 2012]
Substrates and products in Malassezia globosa: NADPH-dependent reducing activity for cytochrome c or nitroblue tetrazolium [Lee 2012]
Cofactors in Malassezia globosa: flavin [Lee 2012]; NADPH [Lee 2012]
KM in Malassezia globosa: steady-state kinetics of P450 enzyme reactions supported by Malassezia globosa NPR, overview [Lee 2012]
Function in Malassezia globosa: metabolism (human P450 1A2 and 2A6 are able to successfully catalyze the O-deethylation of 7-ethoxyresorufin and the 7-hydroxylation of coumarin, respectively, with the support of the purified enzyme NPR. Purified NPR is an orthologous reductase protein that supports cytochrome P450 enzymes in Malassezia globosa) [Lee 2012]
Localisation in Malassezia globosa: membrane [Lee 2012]
Subunits in Malassezia globosa: x * 80740, SDS-PAGE [Lee 2012]
Molecular weight in Malassezia globosa: 80740 Da (x * 80740, SDS-PAGE) [Lee 2012]
pH optimum in Malassezia globosa: 7.4 (assay at) [Lee 2012]
Temperature optimum in Malassezia globosa: 37 °C (assay at) [Lee 2012]
Cloning in Malassezia globosa: recombinant enzyme expression in Escherichia coli strain DH5alpha [Lee 2012]
Purification in Malassezia globosa: recombinant enzyme from Escherichia coli strain DH5alpha [Lee 2012]
Natural substrates and products in Rattus norvegicus Sprague-Dawley: detoxification of drugs, inactivation of procarcinogens [Shephard 1983]; monooxygenase system composed of cytochrome P-450, NADPH-cytochrome c reductase, phospholipids [Shephard 1983]
Substrates and products in Rattus norvegicus Sprague-Dawley: 2 ferricytochrome c + NADPH -> 2 ferrocytochrome c + NADP+ + H+ [Kurzban 1990, Vibet 1990, Teschke 1974, Gut 1985]; 2 ferricytochrome c + NADPH -> 2 ferrocytochrome c + NADP+ + H+ (additional electron acceptor: ferricyanide) [Crankshaw 1979, Omura 1970]; 2 ferricytochrome c + NADPH -> 2 ferrocytochrome c + NADP+ + H+ (additional electron acceptor: neotetrazolium chloride) [Crankshaw 1979]; 2 ferricytochrome c + NADPH -> 2 ferrocytochrome c + NADP+ + H+ (additional electron acceptor: 2,6-dichlorophenolindophenol) [Crankshaw 1979, Omura 1970]; as part of the microsomal ethanol-oxidizing system composed of NADPH-cytochrome c reductase, cytochrome P-450, phospholipids [Teschke 1974]; aniline hydroxylase [Teschke 1974]; N-demethylation of aminopyrine [Teschke 1974]; N-demethylation of benzphetamine [Teschke 1974]; 2 ferricytochrome c + NADPH -> 2 ferrocytochrome c + NADP+ + H+ (additional electron acceptor: cytochrome P450) [Betz 1974, McGuire 1998]; component of the electron transport chain required for activity of the 17,20-lyase in testis microsomes, removal of 2-carbon side chain from 17-position of 21-carbon steroids [Betz 1974]; 2 ferricytochrome c + NADPH -> 2 ferrocytochrome c + NADP+ + H+ (additional electron acceptor: cytochrome b5) [Omura 1970]; denitration of glyceryl trinitrate [McGuire 1998]
Substrates and products in Mesocricetus auratus: 2 ferricytochrome c + NADPH -> 2 ferrocytochrome c + NADP+ + H+ (additional electron acceptor: cytochrome P450) [Ardies 1987]
Cofactors in Mesocricetus auratus: FAD (ratio FAD : FMN 1 : 1) [Ardies 1987]; FMN (ratio FAD : FMN 1 : 1) [Ardies 1987]; NADPH [Ardies 1987]
Activators (+) in Mesocricetus auratus: sodium cholate/Lubrol PX (increases activity) [Ardies 1987]
Inhibitors (-) in Mesocricetus auratus: 3-((3-cholamidopropyl)dimethylammonio)propanesulfonic acid [Ardies 1987]; Triton N-101 [Ardies 1987]
Specific activity in Mesocricetus auratus: 26 µmol/min/mg [Ardies 1987]
Localisation in Mesocricetus auratus: microsome [Ardies 1987]
Source tissue in Mesocricetus auratus: liver (phenobarbital-treated animals) [Ardies 1987]
Subunits in Mesocricetus auratus: x * 76000, SDS-PAGE [Ardies 1987]
Molecular weight in Mesocricetus auratus: 76000 Da (x * 76000, SDS-PAGE) [Ardies 1987]
Storage in Mesocricetus auratus: -80°C, 4 weeks [Ardies 1987]; -80°C, 50 mM phosphate buffer, pH 7.4, 0.1 mM EDTA, 20% glycerol [Ardies 1987]
Reaction and mechanism in Rhizopus stolonifer: NADPH + oxidized hemoprotein = NADP+ + reduced hemoprotein + H+ (at high ionic strength nonclassical two-site ping pong mechanism, at low ionic strength a sequential bisubstrate mechanism) [Makovec 2002]
Natural substrates and products in Rhizopus stolonifer: 2 ferricytochrome P450 + NADPH -> 2 ferrocytochrome P450 + NADP+ + H+ (involved in the hydroxylation of progesterone at the 11alpha position) [Makovec 2002]
Substrates and products in Rhizopus stolonifer: 2 ferricytochrome c + NADPH -> 2 ferrocytochrome c + NADP+ + H+ (at high ionic strength nonclassical two-site ping pong mechanism, at low ionic strength a sequential bisubstrate mechanism) [Makovec 2002]
Cofactors in Rhizopus stolonifer: FAD (together with FMN) [Makovec 2002]; FMN (together with FAD) [Makovec 2002]; NADPH [Makovec 2002]
Activators (+) in Rhizopus stolonifer: addition of trypsin significantly increases activity in detergent free buffer, no effect in the presence of detergent [Makovec 2002]
Inhibitors (-) in Rhizopus stolonifer: NADP+ [Makovec 2002]
Localisation in Rhizopus stolonifer: membrane [Makovec 2002]
Source tissue in Rhizopus stolonifer: mycelium [Makovec 2002]
Molecular weight in Rhizopus stolonifer: 78000 Da (SDS-PAGE, band is accompanied by two smaller, proteolytic forms of the enzyme formed during solubilization or purification) [Makovec 2002]
Substrates and products in Fusarium graminearum: NADPH + H+ + ferricytochrome c -> NADP+ + ferrocytochrome c [Etzerodt 2017]; NADPH + H+ + oxidized thiazolyl blue tetrazolium bromide -> NADP+ + reduced thiazolyl blue tetrazolium bromide [Etzerodt 2017]
Cofactors in Fusarium graminearum: FAD [Etzerodt 2017]; FMN [Etzerodt 2017]
KM in Fusarium graminearum: 0.0189 mM for ferricytochrome c (at pH 8.5 and 23°C) [Etzerodt 2017]; 0.0439 mM for ferricytochrome c (at pH 7.5 and 23°C) [Etzerodt 2017]; 0.0746 mM for ferricytochrome c (at pH 9.5 and 23°C) [Etzerodt 2017]
Subunits in Fusarium graminearum: x * 70000, SDS-PAGE [Etzerodt 2017]
pH optimum in Fusarium graminearum: 7.5-8.5 [Etzerodt 2017]
Cloning in Fusarium graminearum: expressed in Escherichia coli codon plus cells [Etzerodt 2017]
Purification in Fusarium graminearum: Ni-NTA column chromatography [Etzerodt 2017]
Natural substrates and products in Ovis aries: 2 ferricytochrome P450 + NADPH -> 2 ferrocytochrome P450 + NADP+ + H+ (component of the cytochrome P450 dependent monooxygenase system) [Arinc 2002]
Substrates and products in Ovis aries: 2 ferricytochrome c + NADPH -> 2 ferrocytochrome c + NADP+ + H+ [Arinc 2002]; benzphetamine -> ? (demethylation in the presence of added lipid) [Arinc 2002]; cocaine -> ? (demethylation in the presence of added lipid) [Arinc 2002]
Cofactors in Ovis aries: FAD (together with FMN) [Arinc 2002]; FMN (together with FAD) [Arinc 2002]; NADPH [Arinc 2002]
Localisation in Ovis aries: membrane [Arinc 2002]; microsome [Arinc 2002]
Source tissue in Ovis aries: lung [Arinc 2002]
Natural substrates and products in Ammi majus / Eschscholzia californica / Glycine max / Hypericum androsaemum / Lotus japonicus / Ophiorrhiza pumila / Oryza sativa / Papaver somniferum / Petroselinum crispum / Pisum sativum / Populus trichocarpa x Populus deltoides / Pseudotsuga menziesii / Ricinus communis / Stevia rebaudiana / Taxus chinensis / Taxus cuspidata / Triticum aestivum / Vicia sativa / Vigna radiata / Vitis vinifera / Zea mays: 2 ferricytochrome c + NADPH -> 2 ferrocytochrome c + NADP+ + H+ [Jensen 2010]; 2 ferricytochrome P450 + NADPH -> 2 ferrocytochrome P450 + NADP+ + H+ [Jensen 2010]
Cofactors in Ammi majus / Eschscholzia californica / Glycine max / Hypericum androsaemum / Lotus japonicus / Ophiorrhiza pumila / Oryza sativa / Papaver somniferum / Petroselinum crispum / Pisum sativum / Populus trichocarpa x Populus deltoides / Pseudotsuga menziesii / Ricinus communis / Stevia rebaudiana / Taxus chinensis / Taxus cuspidata / Triticum aestivum / Vicia sativa / Vigna radiata / Vitis vinifera / Zea mays: FAD [Jensen 2010]; FMN [Jensen 2010]; NADPH [Jensen 2010]
Localisation in Ammi majus / Eschscholzia californica / Glycine max / Hypericum androsaemum / Lotus japonicus / Ophiorrhiza pumila / Oryza sativa / Papaver somniferum / Petroselinum crispum / Pisum sativum / Populus trichocarpa x Populus deltoides / Pseudotsuga menziesii / Ricinus communis / Stevia rebaudiana / Taxus chinensis / Taxus cuspidata / Triticum aestivum / Vicia sativa / Vigna radiata / Vitis vinifera / Zea mays: endoplasmic reticulum [Jensen 2010]; membrane (CPR is membrane-bound) [Jensen 2010]
Source tissue in Ammi majus / Eschscholzia californica / Glycine max / Hypericum androsaemum / Lotus japonicus / Ophiorrhiza pumila / Oryza sativa / Papaver somniferum / Petroselinum crispum / Pisum sativum / Populus trichocarpa x Populus deltoides / Pseudotsuga menziesii / Ricinus communis / Stevia rebaudiana / Taxus chinensis / Taxus cuspidata / Triticum aestivum / Vicia sativa / Vigna radiata / Vitis vinifera / Zea mays: flower [Jensen 2010]; leaf [Jensen 2010]; root [Jensen 2010]; stem [Jensen 2010]
Substrates and products in Croton stellatopilosus: simultaneous incubation of CYP97C27 and the enzyme with the substrate geranylgeraniol and coenzyme NADPH leads to formation of the product plaunotol [Sintupachee 2014]
Cofactors in Croton stellatopilosus: FAD [Sintupachee 2014]; FMN [Sintupachee 2014]; NADPH [Sintupachee 2014]
Function in Croton stellatopilosus: physiological function (CYP76F45 and NADPH-cytochrome P450 reductase CPR I function as the enzyme geraniol-8-hydroxylase, which is likely to be involved in the biosynthesis of the indole alkaloid in Croton stellatopilosus) [Sintupachee 2015]
Source tissue in Croton stellatopilosus: leaf [Sintupachee 2015, Sintupachee 2014]; shoot [Sintupachee 2015]; twig [Sintupachee 2015]
Subunits in Croton stellatopilosus: x * 79000, calculated from amino acid sequence [Sintupachee 2015, Sintupachee 2014]
Cloning in Croton stellatopilosus: expressed in Escherichia coli BL21(DE3) cells [Sintupachee 2014]
Substrates and products in Tetranychus cinnabarinus: NADPH + H+ + ferricytochrome c -> NADP+ + ferrocytochrome c [Shi 2015]
Cofactors in Tetranychus cinnabarinus: FAD [Shi 2015]; FMN [Shi 2015]
Function in Tetranychus cinnabarinus: malfunction (the down-regulation of enzyme contributes to an increase of the susceptibility to fenpropathrin in resistant mites) [Shi 2015]
Expression in Tetranychus cinnabarinus: up-regulated (enzyme expression is up-regulated and more inducible with fenpropathrin treatment in the fenpropathrin-resistant strain compared with the susceptible SS strain) [Shi 2015]
Source tissue in Tetranychus cinnabarinus: adult [Shi 2015]; egg (lowest expression in eggs) [Shi 2015]; larva [Shi 2015]; nymph [Shi 2015]
Subunits in Tetranychus cinnabarinus: x * 75470, calculated from amino acid sequence [Shi 2015]
pI in Tetranychus cinnabarinus: 5.7 (calculated from amino acid sequence) [Shi 2015]
Substrates and products in Botryococcus braunii: 2 ferricytochrome c + NADPH + H+ -> 2 ferrocytochrome c + NADP+ [Tsou 2018]
KM in Botryococcus braunii: 0.0094 mM for NADPH (pH 7.5, 41°C) [Tsou 2018]; 0.0117 mM for ferricytochrome c (pH 7.5, 41°C) [Tsou 2018]
kcat in Botryococcus braunii: 2.78 s-1 for ferricytochrome c (pH 7.5, 41°C) [Tsou 2018]; 3.66 s-1 for NADPH (pH 7.5, 41°C) [Tsou 2018]
Specific activity in Botryococcus braunii: 80.3 µmol/min/mg (pH 7.5, 41°C) [Tsou 2018]
Subunits in Botryococcus braunii: x * 71460, calculated from sequence, x * 75000, SDS-PAGE [Tsou 2018]
pH optimum in Botryococcus braunii: 7-8 [Tsou 2018]; 7.7 (assay at) [Tsou 2018]
Temperature optimum in Botryococcus braunii: 30-37 °C [Tsou 2018]
pI in Botryococcus braunii: 5.5 (calculated from sequence) [Tsou 2018]
Cloning in Botryococcus braunii: expression in Escherichia coli, truncation of the N-terminal transmembrane anchor and addition of a 6x His-tag [Tsou 2018]
Purification in Botryococcus braunii: recombinant protein, by Ni-NTA affinity chromatography [Tsou 2018]

Enzyme: EC 1.6.2.4: NADPH-hemoprotein reductase.
Protein in Locusta migratoria migratorioides: studied in [Feyereisen 1978, Benveniste 1989]
Protein in Helicoverpa armigera: CPR (E0A3A7) [Zhao 2014, Chen 2019]
Names used in Helicoverpa armigera: CPR [Zhao 2014]; NADPH-dependent cytochrome P450 reductase [Zhao 2014]
Protein in Petunia x hybrida: studied in [Menting 1994]
Protein in Spodoptera exigua: F1DI27 [Zhao 2015]
Names used in Spodoptera exigua: CPR [Zhao 2015]; cytochrome P450 reductase [Zhao 2015]
Protein in Lodderomyces elongisporus: studied in [Honeck 1982]
Protein in Equus caballus: studied in [Vibet 1990, Tyden 2008]
Names used in Equus caballus: NADPH cytochrome P450 reductase [Tyden 2008]; NADPH P450 reductase [Tyden 2008]
Protein in Sorghum bicolor: studied in [Hamann 2007, Jensen 2010]
Names used in Sorghum bicolor: cytochrome P450 reductase [Hamann 2007]; SbCPR2 [Hamann 2007]; CPR [Jensen 2010]; NADPH-cytochrome P450 oxidoreductase [Jensen 2010]
Protein in Camptotheca acuminata: A0A0D5BVX3 [Qu 2015]
Names used in Camptotheca acuminata: CPR [Qu 2015]; NADPH-cytochrome P450 reductase [Qu 2015]
Protein in Malassezia globosa: MGL_1677 (A8PYK0) [Lee 2012]
Names used in Malassezia globosa: NADPH-P450 reductase [Lee 2012]; NPR [Lee 2012]
Protein in Rattus norvegicus Sprague-Dawley: Sprague-Dawley strain [Kurzban 1990, Vibet 1990, Shephard 1983, Crankshaw 1979, Teschke 1974, Betz 1974, Omura 1970, Gut 1985, Lindeskog 1986, McGuire 1998]
Protein in Mesocricetus auratus: studied in [Ardies 1987]
Protein in Rhizopus stolonifer: studied in [Makovec 2002]
Names used in Rhizopus stolonifer: NADPH-cytochrome P450 reductase [Makovec 2002]; NADPH-ferrihemoprotein reductase [Makovec 2002]; NADPH:ferrihemoprotein oxidoreductase [Makovec 2002]
Protein in Fusarium graminearum: studied in [Lah 2008, Etzerodt 2017]
Names used in Fusarium graminearum: cytochrome P450 reductase [Lah 2008]; CPR [Etzerodt 2017]; NADPH-cytochrome P450 reductase [Etzerodt 2017]
Protein in Ovis aries: studied in [Arinc 2002]
Names used in Ovis aries: NADPH-cytochrome P450 reductase [Arinc 2002]; NADPH-ferrihemoprotein reductase [Arinc 2002]; NADPH:ferrihemoprotein oxidoreductase [Arinc 2002]
Protein in Ammi majus / Eschscholzia californica / Glycine max / Hypericum androsaemum / Lotus japonicus / Ophiorrhiza pumila / Oryza sativa / Papaver somniferum / Petroselinum crispum / Pisum sativum / Populus trichocarpa x Populus deltoides / Pseudotsuga menziesii / Ricinus communis / Stevia rebaudiana / Taxus chinensis / Taxus cuspidata / Triticum aestivum / Vicia sativa / Vigna radiata / Vitis vinifera / Zea mays: studied in [Jensen 2010]
Names used in Ammi majus / Eschscholzia californica / Glycine max / Hypericum androsaemum / Lotus japonicus / Ophiorrhiza pumila / Oryza sativa / Papaver somniferum / Petroselinum crispum / Pisum sativum / Populus trichocarpa x Populus deltoides / Pseudotsuga menziesii / Ricinus communis / Stevia rebaudiana / Taxus chinensis / Taxus cuspidata / Triticum aestivum / Vicia sativa / Vigna radiata / Vitis vinifera / Zea mays: CPR [Jensen 2010]; NADPH-cytochrome P450 oxidoreductase [Jensen 2010]
Protein in Croton stellatopilosus: studied in [Sintupachee 2015]; A0A0A8KYF2 [Sintupachee 2014]
Names used in Croton stellatopilosus: CPR I [Sintupachee 2015, Sintupachee 2014]; NADPH-cytochrome P450 reductase [Sintupachee 2015, Sintupachee 2014]
Protein in Tetranychus cinnabarinus: A0A0K0PSZ5 (carmine spider mite) [Shi 2015]
Names used in Tetranychus cinnabarinus: CPR [Shi 2015]; NADPH-cytochrome P450 reductase [Shi 2015]
Protein in Botryococcus braunii: studied in [Tsou 2018]

References:
[Honeck 1982] Honeck, H.; Schunck, W.H.; Riege, P.; Muller, H.G. The cytochrome P-450 alkane monooxygenase system of the yeast Lodderomyces elongisporus: purification and some properties of the NADPH-cytochrome P-450 reductase (1982), Biochem. Biophys. Res. Commun., 106, 1318-1324.
[Feyereisen 1978] Feyereisen, R.; Durst, F. Ecdysterone biosynthesis: a microsomal cytochrome-P-450-linked ecdysone 20-monooxygenase from tissues of the African migratory locust (1978), Eur. J. Biochem., 88, 37-47.
[Kurzban 1990] Kurzban, G.P.; Howarth, J.; Palmer, G.; Strobel, H.W. NADPH-cytochrome P-450 reductase. Physical properties and redox behavior in the absence of the FAD moiety (1990), J. Biol. Chem., 265, 12272-12279.
[Vibet 1990] Vibet, A.; Dintinger, T.; Maboundou, J.C.; Gaillard, J.L.; Divoux, D.; Silberzahn, P. Estrogen synthetase in the horse. Comparison of equine placental and rat liver NADPH-cytrochrome c (P-450) reductase activities (1990), FEBS Lett., 261, 31-34.
[Benveniste 1989] Benveniste, I.; Lesot, A.; Hasenfratz, M.; Durst, F. Immunochemical characterization of NADPH-cytochrome P-450 reductase from Jerusalem artichoke and other higher plants (1989), Biochem. J., 259, 847-853.
[Ardies 1987] Ardies, C.M.; Lasker, J.M.; Bloswick, B.P.; Lieber, C.S. Purification of NADPH:cytochrome c (cytochrome P-450) reductase from hamster liver microsomes by detergent extraction and affinity chromatography (1987), Anal. Biochem., 162, 39-46.
[Shephard 1983] Shephard, E.A.; Pike, S.F.; Rabin, B.R.; Phillips, I.R. A rapid one-step purification of NADPH-cytochrome c (P-450) reductase from rat liver microsomes (1983), Anal. Biochem., 129, 430-433.
[Crankshaw 1979] Crankshaw, D.L.; Hetnarski, K.; Wilkinson, C.F. Purification and characterization of NADPH--cytochrome c reductase from the midgut of the southern armyworm (Spodoptera eridania) (1979), Biochem. J., 181, 593-605.
[Teschke 1974] Teschke, R.; Hasumura, Y.; Lieber, C.S. Hepatic microsomal ethanol-oxidizing system: solubilization, isolation, and characterization (1974), Arch. Biochem. Biophys., 163, 404-415.
[Betz 1974] Betz, G.; Roper, M.; Tsai, P. Steroid 17,20-lyase from testis microsomes: participation of NADPH cytochrome c reductase (1974), Arch. Biochem. Biophys., 163, 318-323.
[Omura 1970] Omura, T.; Takesue, S. A new method for simultaneous purification of cytochrome b5 and NADPH-cytochrome c reductase from rat liver microsomes (1970), J. Biochem., 67, 249-257.
[Gut 1985] Gut, J.; Kawato, S.; Cherry, R.J.; Winterhalter, K.H.; Richter, C. Lipid peroxidation decreases the rotational mobility of cytochrome P-450 in rat liver microsomes (1985), Biochim. Biophys. Acta, 817, 217-228.
[Lindeskog 1986] Lindeskog, P.; Haaparanta, T.; Norgard, M.; Glaumann, H.; Hansson, T.; Gustafsson J. Isolation of rat intestinal microsomes: Partial characterisation of mucosal cytochrome P-450 (1986), Arch. Biochem. Biophys., 244, 492-501.
[McGuire 1998] McGuire, J.J.; Anderson, D.J.; McDonald, B.J.; Narayanasami, R.; Bennett, B.M. Inhibition of NADPH-Cytochrome P450 Reductase and Glyceryl Trinitrate Biotransformation by Diphenyleneiodonium Sulfate (1998), Biochem. Pharmacol., 56, 881-893.
[Menting 1994] Menting, J.G.T.; Cornish, E.; Scopes, R.K. Purification and Partial Characterization of NADPH-cytochrome c reductase from Petunia hybrida flowers (1994), Plant Physiol., 106, 643-650.
[Arinc 2002] Arinc, E.; Celik, H. Biochemical characteristics of purified beef liver NADPH-cytochrome P450 reductase (2002), J. Biochem. Mol. Toxicol., 16, 286-297.
[Makovec 2002] Makovec, T.; Breskvar, K. Catalytic and immunochemical properties of NADPH-cytochrome P450 reductase from fungus Rhizopus nigricans (2002), J. Steroid Biochem. Mol. Biol., 82, 89-96.
[Lah 2008] Lah, L.; Krasevec, N.; Trontelj, P.; Komel, R. High diversity and complex evolution of fungal cytochrome P450 reductase: cytochrome P450 systems (2008), Fungal Genet. Biol., 45, 446-458.
[Hamann 2007] Hamann, T.; Müller, B.L. Improved cloning and expression of cytochrome P450s and cytochrome P450 reductase in yeast (2007), Protein Expr. Purif., 56, 121-127.
[Tyden 2008] Tyden, E.; Olsen, L.; Tallkvist, J.; Tjaelve, H.; Larsson, P. Cytochrome P450 3A, NADPH cytochrome P450 reductase and cytochrome b5 in the upper airways in horse (2008), Res. Vet. Sci., 85, 80-85.
[Jensen 2010] Jensen, K.; Moller, B.L. Plant NADPH-cytochrome P450 oxidoreductases (2010), Phytochemistry, 71, 132-141.
[Lee 2012] Lee, H.; Park, H.G.; Lim, Y.R.; Lee, I.S.; Kim, B.J.; Seong, C.H.; Chun, Y.J.; Kim, D. Functional expression and characterization of recombinant NADPH-P450 reductase from Malassezia globosa (2012), J. Microbiol. Biotechnol., 22, 141-146.
[Zhao 2015] Zhao, C.; Feng, X.; Tang, T.; Qiu, L. Isolation and expression analysis of CYP9A11 and cytochrome P450 reductase gene in the beet armyworm (Lepidoptera Noctuidae) (2015), J. Insect Sci., 15, 122.
[Zhao 2014] Zhao, C.; Tang, T.; Feng, X.; Qiu, L. Cloning and characterisation of NADPH-dependent cytochrome P450 reductase gene in the cotton bollworm, Helicoverpa armigera (2014), Pest Manag. Sci., 70, 130-139 .
[Sintupachee 2015] Sintupachee, S.; Promden, W.; Ngamrojanavanich, N.; Sitthithaworn, W.; De-Eknamkul, W. Functional expression of a putative geraniol 8-hydroxylase by reconstitution of bacterially expressed plant CYP76F45 and NADPH-cytochrome P450 reductase CPR I from Croton stellatopilosus Ohba (2015), Phytochemistry, 118, 204-215 .
[Sintupachee 2014] Sintupachee, S.; Ngamrojanavanich, N.; Sitthithaworn, W.; De-Eknamkul, W. Molecular cloning, bacterial expression and functional characterisation of cytochrome P450 monooxygenase, CYP97C27, and NADPH-cytochrome P450 reductase, CPR I, from Croton stellatopilosus Ohba (2014), Plant Sci., 229, 131-141 .
[Qu 2015] Qu, X.; Pu, X.; Chen, F.; Yang, Y.; Yang, L.; Zhang, G.; Luo, Y. Molecular cloning, heterologous expression, and functional characterization of an NADPH-cytochrome P450 reductase gene from Camptotheca acuminata, a camptothecin-producing plant (2015), PLoS ONE, 10, e0135397 .
[Etzerodt 2017] Etzerodt, T.; Wetterhorn, K.; Dionisio, G.; Rayment, I. Functional characterization of a soluble NADPH-cytochrome P450 reductase from Fusarium graminearum (2017), Protein Expr. Purif., 138, 69-75 .
[Shi 2015] Shi, L.; Zhang, J.; Shen, G.; Xu, Z.; Wei, P.; Zhang, Y.; Xu, Q.; He, L. Silencing NADPH-cytochrome P450 reductase results in reduced acaricide resistance in Tetranychus cinnabarinus (Boisduval) (2015), Sci. Rep., 5, 15581 .
[Tsou 2018] Tsou, C.Y.; Matsunaga, S.; Okada, S. Molecular cloning and functional characterization of NADPH-dependent cytochrome P450 reductase from the green microalga Botryococcus braunii, B race (2018), J. Biosci. Bioeng., 125, 30-37 .
[Chen 2019] Chen, C.; Pi, W.; Zhang, Y.; Nie, C.X.; Liang, J.; Ma, X.; Wang, Y.; Ge, W.; Zhang, W.J. Effect of a functional recombinant cytochrome P450 enzyme of Helicoverpa armigera on gossypol metabolism co-expressed with NADPH-cytochrome P450 reductase in Pichia pastoris (2019), Pestic. Biochem. Physiol., 155, 15-25 .